Organism: Bordetella pertussis (strain Tohama I / ATCC BAA-589 / NCTC 13251)

Sub-pathway: L-glutamate 5-semialdehyde from L-glutamate
Step 1 of 2: Glutamate 5-kinase, gene proB (BP0746), UniProt Q7VZX7, EC 2.7.2.11
  L-glutamate + ATP = L-glutamyl 5-phosphate + ADP [RHEA:14877]
  Location: Cytoplasm
  Function: Catalyzes the transfer of a phosphate group to glutamate to form L-glutamate 5-phosphate.
  Evidence for the pathway: by sequence model
Step 2 of 2: Gamma-glutamyl phosphate reductase, gene proA (BP2041), UniProt Q7VWZ0, EC 1.2.1.41
  L-glutamate 5-semialdehyde + phosphate + NADP(+) = L-glutamyl 5-phosphate + NADPH + H(+) [RHEA:19541]
  Location: Cytoplasm
  Evidence for the pathway: by sequence model

Sub-pathway: L-glutamate 5-semialdehyde from L-ornithine
Step 1 of 1: Ornithine aminotransferase, gene rocD (BP0539), UniProt Q7VSA0, EC 2.6.1.13
  a 2-oxocarboxylate + L-ornithine = L-glutamate 5-semialdehyde + an L-alpha-amino acid [RHEA:13877]
  Cofactors: pyridoxal 5'-phosphate
  Location: Cytoplasm
  Evidence for the pathway: by sequence model

Pathway: L-proline biosynthesis (amino-acid biosynthesis) in Bordetella pertussis (strain Tohama I / ATCC BAA-589 / NCTC 13251).
